Regulator: NCL
Type: protein
Organism: Homo sapiens
Identifier: P19338
Protein name: Nucleolin

Targets:
1. NCL down-regulates the activity of MYB by binding. PMID 10660576
2. NCL down-regulates the activity of MYBL1 by binding. PMID 10660576
3. NCL increases the expression of HBB by post transcriptional regulation. PMID 16508016